Possible Homo sapiens genes, matched automatically to the figure's text: IL1R1, IL1B, TRADD, TRAF2, SHE

Caption: Signaling pathways of the main cytokines involved in cardiovascular diseases. Four main cytokines have been extensively investigated in cardiovascular diseases: tumor necrosis factor α (TNF-α), interleukin 1 (IL-1), IL-6, and IL-10. The intracellular signaling pathways of TNF-α and IL-1 (panel A) converge on two main transcription factors: nuclear factor kappa-light-chain-enhancer of activated B cells (NF-κB) and activator protein 1 (AP-1). Their overall effect is pro-inflammatory. The receptor of TNF-α has two isoforms (TNFR1 and -2). The transduction of signal of TNFR1 is driven by the TNFR1-associated death domain protein (TRADD), which activates the mitogen-activated kinases (MAPKs), namely the extracellular-signal-regulated kinases 1 and 2 (ERK 1/2), the cJun-terminal kinase (JNK), and the p38. In turn, the MAPKs activate c-Jun and phosphorylate the inhibitor of NF-κB (IκB), determining the activation of NF-κB and AP-1. TNFR1 can also activate the protein-kinase C (PKC), that is a Ca2+-calmodulin-dependent kinase, that promotes the rearrangement of the cytoskeleton and blunts the contractility of sarcomeres in cardiomyocytes. The transduction of signal of TNFR2 is driven by the TNFR-associated factor 2 (TRAF2) and the endothelial/epithelial tyrosine kinase (ETK). TRAF2 activates the IκB kinase α (IKKα), which phosphorylates IκB and activates NF-κB through the non-canonical pathway, having a final immune-modulatory effect, whereas the canonical pathway leads to apoptosis, increase of oxidative stress, and pro-inflammatory signaling. ETK activates the adaptor protein Akt through the phosphoinositol-3-kinase (PI3K), and eventually activates NF-κB through the non-canonical pathway. IL-1 has two main isoforms, IL-1α and IL-1β, which interact with the same receptor. The intracellular signaling pathway of IL-1 is driven by the myeloid differentiation factor 88 (MyD88), which activates multiple kinases, named interleukin-1-associated kinases (IRAKs), which in turn activate multiple IKKs and the activation of NF-κB through the canonical pathway. The intracellular signaling pathways of IL-6 and IL-10 (panel B) converge on two main transcription factors: NF-κB and the family of signal transducers and activators of transcription (STAT). The overall effect of IL-6 is pro-inflammatory, whereas IL-10 is the main anti-inflammatory cytokine in humans. IL-6 receptor α (IL-6Rα) can be bound to the cell membrane or free in a soluble form (sIL-6Rα). The transduction of signal is initiated by the binding of the receptor with the glycoprotein 130 (gp130), and it may follow two main pathways: the Janus kinase (JAK) pathway and the Ras pathway, through the adaptor proteins Shc. and Son-of-sevenless (SOS). Ras activates the MAPKs’ cascade (namely Raf, MEK 1/2, and ERK 1/2), which activates NF-κB through the canonical pathway. Ras can also activate the PI3K/Akt cascade and NF-κB through the non-canonical pathway. JAK phosphorylates Akt, which in turn promotes migration of STAT inside the nucleus, where it can exert its transcriptional function. The activation of STAT has an overall anti-inflammatory effect, and it inhibits the JAK signaling through a negative feedback mechanism, mediated by the suppressor of cytokine signaling (SOCS). The signaling of IL-10 can be mediated by JAK, through the pathway described above, or through the tyrosine kinase 2 (TYK2). Both pathways converge on STAT
Paper: Cytokines as therapeutic targets for cardio- and cerebrovascular diseases. Luca Liberale, et al. Basic Res Cardiol. 2021;116(1):23. PMC7997823, F1
Pathway figure: Signaling pathways of the main cytokines involved in cardiovascular diseases
